MNXR153051: arsenate:thioredoxin oxidoreductase

Reaction: arsenite(3-) + H(+) + Thioredoxin disulfide + H2O = arsenate + Thioredoxin
Mass and charge balanced.
EC numbers: 1.20.4.4 (arsenate reductase (thioredoxin))

The same reaction in each source database:
- KEGG R10927 (arsenate:thioredoxin oxidoreductase): Arsenate ion + Thioredoxin <=> Arsenite + Thioredoxin disulfide + H2O
